Pheromone biosynthesis in Murgantia histrionica (Harlequin bug)

Class: Pheromone biosynthesis

Member: Farnesyl pyrophosphate synthase, gene FPPS, UniProt A0A343W970, EC 2.5.1.10
  isopentenyl diphosphate + (2E)-geranyl diphosphate => (2E,6E)-farnesyl diphosphate + diphosphate [RHEA:19361] PMID:30139915
  Cofactors: Mg(2+)
  Function: Farnesyl pyrophosphate synthase involved in murgantiol biosynthesis, a male-released aggregation pheromone, by catalyzing the formation of (2E,6E)-farnesyl diphosphate.
  Evidence for the pathway: experimental (PMID:30139915)
Member: Sesquiterpene alcohol synthase, gene TPS, UniProt A0A343W969, EC 2.5.1.-
  (2E,6E)-farnesyl diphosphate + H2O = (1S,6S,7R)-sesquipiperitol + diphosphate [RHEA:68852] PMID:30139915
  Cofactors: Mg(2+)
  Evidence for the pathway: experimental (PMID:30139915)
